# 1,2,6-Hexanetriol
KEGG compound C20334

## Properties
* Formula: C6H14O3
* Exact mass: 134.0943
* Mol weight: 134.1736

## Cross-references
* CAS: 106-69-4
* PubChem: 163312072
* ChEBI: 179443
